MNXR116154: progesterone 11alpha-monooxygenase

Reaction: a reduced two electron carrier (MNXM36) + progesterone (MNXM730474) + O2 (MNXM735438) = 11a-Hydroxyprogesterone (MNXM737251) + Acceptor (MNXM8975) + H2O (WATER)
Not balanced or not checked.
Compounds:
- a reduced two electron carrier (MNXM36; metacycM:Donor-H2), H4*, charge 0, SMILES [H][*]([H])([H])[H]
- progesterone (MNXM730474; chebi:17026), C21H30O2, charge 0, SMILES CC(=O)[C@H]1CC[C@H]2[C@@H]3CCC4=CC(=O)CC[C@]4(C)[C@H]3CC[C@]12C
- O2 (MNXM735438; chebi:15379), O2, charge 0, SMILES O=O
- 11a-Hydroxyprogesterone (MNXM737251; chebi:190408), C21H30O3, charge 0, SMILES CC(=O)C1CC[C@H]2[C@@H]3CCC4=CC(=O)CC[C@]4(C)[C@H]3[C@H](O)C[C@]12C
- Acceptor (MNXM8975; keggC:C00028)
- H2O (WATER; mnx:WATER), H2O, charge 0, SMILES [H]O[H]
EC numbers: 1.14.99.14 (Transferred entry: 1.14.14.197)

The same reaction in each source database:
- MetaCyc PROGESTERONE-11-ALPHA-MONOOXYGENASE-RXN: progesterone + dioxygen + a reduced two electron carrier => 11alpha-hydroxyprogesterone + H2O + an oxidized electron carrier
- ModelSEED rxn20614 (progesterone 11alpha-monooxygenase; PROGESTERONE-11-ALPHA-MONOOXYGENASE-RXN.c; progesterone 11alpha-hydroxylase; progesterone,hydrogen-donor:oxygen oxidoreductase (11alpha-hydroxylating)): O2 + Progesterone + Donor-H2 = H2O + 11alpha-Hydroxyprogesterone + Acceptor
